MNXR162753: Extracellular Transport of Sphingomyeline, Active Transport

Reaction: H(+) [side 1] + ADP [side 1] + Sphingomyelin (homo sapiens) [side 2] + phosphate [side 1] = ATP [side 1] + Sphingomyelin (homo sapiens) [side 1] + H2O [side 1]
Mass and charge balanced. Transport between compartments.
Compounds:
- H(+) (MNXM1; mnx:PROTON), H, charge 1, SMILES [H+]
- ADP (MNXM40333; chebi:456216), C10H12N5O10P2, charge -3, SMILES NC1=NC=NC2=C1N=CN2[C@@H]1O[C@H](COP(=O)([O-])OP(=O)([O-])[O-])[C@@H](O)[C@H]1O
- Sphingomyelin (homo sapiens) (MNXM5930; biggM:sphmyln_hs), C28H60N3O6P, charge 2, SMILES CCCCCCCCCCCCC/C=C/[C@@H](O)[C@H](COP(=O)(O)OCC[N+](C)(C)C)NC(=O)C[N+](C)(C)C
- phosphate (MNXM9; chebi:43474), HO4P, charge -2, SMILES [H]OP(=O)([O-])[O-]
- ATP (MNXM3; chebi:30616), C10H12N5O13P3, charge -4, SMILES NC1=NC=NC2=C1N=CN2[C@@H]1O[C@H](COP(=O)([O-])OP(=O)([O-])OP(=O)([O-])[O-])[C@@H](O)[C@H]1O
- H2O (WATER; mnx:WATER), H2O, charge 0, SMILES [H]O[H]

The same reaction in each source database:
- BiGG SPHMYLN_HsATPte (Extracellular Transport of Sphingomyeline, Active Transport): ADP C10H12N5O10P2 [cytosol] + H+ [cytosol] + Phosphate [cytosol] + Sphingomyelin (homo sapiens) [extracellular] = ATP C10H12N5O13P3 [cytosol] + H2O H2O [cytosol] + Sphingomyelin (homo sapiens) [cytosol]
- VMH SPHMYLN_HsATPte: Water [cytosol] + ATP [cytosol] + sphingomyelin betaine [cytosol] => h [cytosol] + ADP [cytosol] + hydrogenphosphate [cytosol] + sphingomyelin betaine [extracellular]
